Overexpression of Mycothiol Disulfide Reductase Enhances Corynebacterium glutamicum Robustness by Modulating Cellular Redox Homeostasis and Antioxidant Proteins under Oxidative Stress
Overexpression of Mycothiol Disulfide Reductase Enhances Corynebacterium glutamicum Robustness by Modulating Cellular Redox Homeostasis and Antioxidant Proteins under Oxidative Stress. Meiru Si, et al. Sci Rep. 2016;6:29491. PMC4935862, F1

Mycothiol (MSH) is oxidised by reactive oxygen species (ROS) to mycothiol disulfide (MSSM). MSSM is reduced into MSH by the mycothiol disulfide reductase Mtr. MSH-dependent peroxidases, such as MPx, MsrA, and AhpE function in ROS detoxification. Electrophiles (RX) are conjugated to MSH to form MS-electrophiles (MSR), which are cleaved by the MSH S-conjugate amidase Mca to mercapturic acids (AcCysR) and exported from the cell. MSH serves as a cofactor for the alcohol dehydrogenase MscR and formaldehyde dehydrogenase AdhE for detoxification of NO and formaldehyde. Arsenate reductases CgArsC1/CgArsC2 conjugate MSH and arsenate As (V) to form As (V)-SM that is reduced to As (III) by mycoredoxin 1 (Mrx1). Metabolic reactions are catalyzed by enzymes such as maleylpyruvate isomerase requiring mycothiol as a cofactor for growth on diverse carbon sources. Under stress conditions, proteins are oxidised to mixed disulfides with MSH to form S-mycothiolated proteins that is reversed by the Mrx1/Mtr/MSH pathway.
